Organism: Homo sapiens
Source: HPA subcellular, main location

Members (12):
- ANKRD24, ARHGEF28, CDC42EP2, CDK16, CHMP5, DCDC2, FEZ1, GYS1, IFT22, IRAK4, SLC16A4, TTBK2

Category: Cytosol;Microtubules